Glycolysis and its regulation in solid cancers
Catabolic rewiring in cancer impacts dietary interventions. Christos Chinopoulos, et al. Commun Biol. 2026;9(NA). PMC12804764, F3

Control points hexokinase, phosphofructokinase-1, and pyruvate kinase M2 regulate flux while intermediates feed the pentose phosphate pathway, hexosamine synthesis, serine/glycine, and glycerol-3-phosphate for lipid production. Numerous bypasses (dashed arrows) generate pyruvate and lactate independently of pyruvate kinase M2. Note that while ADP can relieve some ATP inhibition, classically, AMP is the stronger allosteric activator of phosphofructokinase-1. The effect of hexosamines on phosphofructokinase-1 is non-allosteric and occurs via glycosylation. 1,3BPG 1,3-bisphosphoglycerate, 3PG 3-phosphoglycerate, 2PG: 2-phosphoglycerate, ALDO aldolase, DHAP dihydroxyacetone phosphate, ENO enolase, FBP Fructose-1,6-bisphosphatase, Frc fructose, Frc-6-P fructose-6-phosphate, Frc-1,6-P fructose-1,6-bisphosphate, Frc-2,6-P fructose-2,6-bisphosphate, Gal galactose, G3P glyceraldehyde-3-phosphate, G6PC glucose-6-phosphatase, GAPDH glyceraldehyde-3-phosphate dehydrogenase, Glc-1-P glucose-1-phosphate, Glc-6-P glucose-6-phosphate, GLUTs glucose transporters, GK glycerol kinase, GPD glycerol-3-phosphate dehydrogenase, GSH glutathione, HK hexokinase, PEP phosphoenolpyruvate, PFK-1 phosphofructokinase-1, PFK-2 phosphofructokinase-2, PGI phosphoglucose isomerase, PGAM phosphoglycerate mutase, PGK phosphoglycerate kinase, PLs phospholipids, PKM2 pyruvate kinase M2, pyr pyruvate, TGs triacylglycerols. The enzyme triose isomerase is omitted from the figure to reduce clutter. Created in BioRender. Chinopoulos (2025) https://BioRender.com/i27v503
